celsr1a (ZFIN:ZDB-GENE-030616-78)
Organism: Danio rerio
Type: Gene Ontology causal activity model

Annotated activities:
- celsr1a acts causally upstream of or within cell migration involved in gastrulation [mutant phenotype: PMID 15882862]
- celsr1a acts causally upstream of or within neural tube development [genetic interaction: PMID 27756857]
- celsr1a acts causally upstream of or within heart development [genetic interaction: PMID 27756857]